Alteration of m6A Modification at the Transcriptome-Wide Level in Human Villi During Spontaneous Abortion in the First Trimester
The Alteration of m6A Modification at the Transcriptome-Wide Level in Human Villi During Spontaneous Abortion in the First Trimester. Jiajie She, et al. Front Genet. 2022;13:861853. PMC9215105, F3

Four major KEGG pathways. (A) Phosphatidylinositol signaling system. (B) Hippo signaling pathway–multiple species. (C) Hippo signaling pathway. (D) Wnt signaling pathway. The colors in the graph from red to green indicate the change from high to low in m6A dysregulation on genes. The colors in the graph from yellow to blue indicate the change from high to low in m6A dysregulation on compounds.

Possible Mus musculus genes, matched automatically to the figure's text: Mela, Ty, Ng, da, ci, Th
